Lipoprotein biosynthesis (diacylglyceryl transfer) in Streptococcus thermophilus (strain ATCC BAA-250 / LMG 18311)

Class: Protein modification

Member: Phosphatidylglycerol--prolipoprotein diacylglyceryl transferase, gene lgt (stu0667), UniProt Q5M532, EC 2.5.1.145
  L-cysteinyl-[prolipoprotein] + a 1,2-diacyl-sn-glycero-3-phospho-(1'-sn-glycerol) = an S-1,2-diacyl-sn-glyceryl-L-cysteinyl-[prolipoprotein] + sn-glycerol 1-phosphate + H(+) [RHEA:56712]
  Location: Cell membrane; Multi-pass membrane protein
  Function: Catalyzes the transfer of the diacylglyceryl group from phosphatidylglycerol to the sulfhydryl group of the N-terminal cysteine of a prolipoprotein, the first step in the formation of mature lipoproteins.
  Evidence for the pathway: by sequence model
